Candidate Homo sapiens genes, from OCR of the figure and alias matching: COL3A1, LAG3, APC, DNMT1, CXCL12

Caption: Mechanisms summary of acquired resistance to immunotherapy. Left, pink boxes: The tumor-cell-intrinsic mechanisms of immunoresistance include loss of the IFN-γ signaling pathway, downregulation of antigen presentation machinery, antigen loss, epigenetic modifications, activation of oncogenic pathways and the formation of a physical barrier via tumor cell-derived collagens. Right, blue boxes: The extrinsic mechanisms of immunoresistance involve upregulation of additional inhibitory checkpoints, the immunosuppressive functions of CAFs, the role of VEGF and the activity of various immunosuppressive immune cells. APC: Antigen-presenting cell; CXCL12: C-X-C motif chemokine ligand 12; CAFs: Cancer-associated fibroblasts; COL3A1: Collagen type III alpha 1 chain; COL6A1: Collagen type VI alpha 1 chain; COL11A1: Collagen type XI alpha 1 chain; DNMT1: DNA methyltransferase 1; EZH2: Enhancer of zeste homolog 2; HDACs: Histone deacetylases; H3K27me3: Histone H3 lysine 27 trimethylation; IFN-γ: Interferon gamma; IFNGR: Interferon gamma receptor; LAG-3: Lymphocyte-activation gene 3; MDSC: Myeloid-derived suppressor cells; PD-1: Programmed cell death protein 1; PD-L1: Programmed death-ligand 1; STAT1: Signal transducer and activator of transcription 1; TGFB1: Transforming growth factor beta 1; TGF-β: Transforming growth factor beta; TIM-3: T cell immunoglobulin and mucin domain 3; Treg: Regulatory T cells; VISTA: V-domain immunoglobulin suppressor of T cell activation; VEGF: Vascular endothelial growth factor; Wnt: Wingless/integrated
Paper: Acquired resistance of cancer therapies: Mechanisms and perspectives. Manli Wang, et al. Chin Med J (Engl). 2026 Mar 13;139(9). PMC13120628, F2
Pathway figure: Mechanisms summary of acquired resistance to immunotherapy
